Subunit: CLPX
Organism: Homo sapiens

Complexes listed under this subunit:
1. ClpX complex, hexameric: CLPX [CORUM; PMID 16115876]